Regulator: PDR3
Organism: Saccharomyces cerevisiae S288C
Source: Saccharomyces Genome Database
Regulator gene: YBL005W, drug-responsive transcription factor PDR3

Targets (3):
- PDR3 (YBL005W), drug-responsive transcription factor PDR3: chromatin immunoprecipitation-chip
- LDB7 (YBL006C), Ldb7p: chromatin immunoprecipitation-chip
- MET14 (YKL001C), adenylyl-sulfate kinase: microarray RNA expression level
